MNXR145886: Phenylacetic acid exchange

Reaction: 2-phenylacetate [side 1] = 2-phenylacetate [side 2]
Mass and charge balanced. Transport between compartments.

The same reaction in each source database:
- BiGG EX_pac_e (Phenylacetic acid exchange): Phenylacetic acid [model boundary] = Phenylacetic acid [extracellular]
- BiGG PACt (Phenylacetic acid transport): Phenylacetic acid [cytosol] = Phenylacetic acid [periplasm]
- BiGG PACt1 (Phenylacetic acid transport via outer membrane porin): Phenylacetic acid [periplasm] = Phenylacetic acid [extracellular]
- BiGG pac (Transport of Phenylacetate by Diffusion): Phenylacetic acid [extracellular] = Phenylacetic acid [cytosol]
- VMH PACtex: phenylacetate [extracellular] => phenylacetate [periplasm]
- VMH pac: phenylacetate [cytosol] => phenylacetate [extracellular]
